Regulon: SoxR regulon
Species: Pseudomonas entomophila L48
Database: RegPrecise 3
Biological process: Superoxide stress response
Effector: Paraquat
Regulator family: MerR
Regulator locus tag: PSEEN3530
Regulog: SoxR - Pseudomonadaceae
Regulator type: Transcription factor
Regulation mode: activator (repressor)
Size: 3 genes in 3 operons
Method: comparative genomics reconstruction; positions are relative to the first gene's start codon

Regulated operons:
Operon PF01042
  Site: ACCTCGACTTAACCCGAGGT at -59 (score 6.3)
  PF01042 (PSEEN2338): Endoribonuclease L-PSP
Operon soxR
  Site: ACCTCCAGTTAACTCAAGGT at -34 (score 6.3)
  soxR (PSEEN3530): Redox-sensitive transcriptional activator, MerR family
Operon PF03992
  Site: ACCTTGAGTTAACTGGAGGT at -71 (score 6.3)
  PF03992 (PSEEN3529): Monooxygenase
